Organism: Homo sapiens
Source: OmniPath curated transcription factor targets

Targets, with the resources that list them (1):
- ONECUT1 (one cut homeobox 1): KEGG

Transcription factor: UFL1 (UFM1 specific ligase 1)
